Pathway figure: Hepatocyte injury induced by free fatty acids via the protein kinase c pathway
Paper: Inappropriate Diet Exacerbates Metabolic Dysfunction-Associated Steatotic Liver Disease via Abdominal Obesity. Minghui Xiang, et al. Nutrients. 2024 Dec;16(23). PMC11644300, F5
Possible Homo sapiens genes, matched automatically to the figure's text: TG, IARS1, IRS1, IRS2, IRS4, PRRT2, PRKCA, PRKCB, PRKCD, PRKCE, PRKCG, PRKCH, PRKCI, PRKCQ, PRKCZ, PRKD3, PRKAA1, PRKAA2, PRKAB1, PRKAB2, PRKAG1, PRKAG2, PRKAG3, GABPA, NFE2L2, SOD1, SOD2, SOD3

Caption: Mechanism of hepatocyte injury induced by free fatty acids via the protein kinase c pathway. p-IRS: phosphorylated insulin receptor substrate. PKC: protein kinase C. FFA: free fatty acid. DAG: diacylglycerol. Mito: mitochondria. ROS: reactive oxygen species. TG: triglyceride. Red arrows: activate; black arrows: metabolic pathway; blue arrows: translocate
